# FOXC1
Organism: Homo sapiens
Identifier: Q12948
Protein name: Forkhead box protein C1

Regulation collected from pathway and interaction resources:
- MAPK14 (Mitogen-activated protein kinase 14) activates FOXC1 [PhosphoSite, SIGNOR; PMID 16492674, 31650548]
- KMT2A (Histone-lysine N-methyltransferase 2A) activates FOXC1 [SPIKE; PMID 16199523]
- Signalling regulators without a cited paper, each acts on FOXC1: CDK2 [PhosphoSite, iPTMnet]
- ESR1 (Estrogen receptor) induces transcription of FOXC1 [DoRothEA-A, HTRIdb, IntAct, PAZAR, DoRothEA confidence A; PMID 18414489, 25303530]
- GATA3 (Trans-acting T-cell-specific transcription factor GATA-3) represses transcription of FOXC1 [ExTRI, IntAct, PAZAR, TRRUST, DoRothEA confidence A; PMID 22120723, 25303530]
- BRCA1 (Breast cancer type 1 susceptibility protein) represses transcription of FOXC1 [NTNU.Curated, TRRUST; PMID 22120723]
- EZH2 (Histone-lysine N-methyltransferase EZH2) represses transcription of FOXC1 [TRRUST; PMID 21465172]
- FOXA1 (Hepatocyte nuclear factor 3-alpha) induces transcription of FOXC1 [IntAct, PAZAR, DoRothEA confidence A; PMID 25303530]
- TFAP2C (Transcription factor AP-2 gamma) induces transcription of FOXC1 [IntAct, PAZAR, DoRothEA confidence A; PMID 25303530]
- Transcription factors without a cited paper, each regulates transcription of FOXC1: KMT2A [TFe, DoRothEA confidence A]
- hsa-miR-138-5p targets the mRNA of FOXC1 [miRTarBase; PMID 27799147, 31783879]
- hsa-miR-639 targets the mRNA of FOXC1 [miRTarBase; PMID 25130698, 34034740]
- hsa-miR-149 targets the mRNA of FOXC1 [miRTarBase; PMID 34957298]
- hsa-miR-204-5p targets the mRNA of FOXC1 [miRTarBase; PMID 21400511]
- hsa-miR-4792 targets the mRNA of FOXC1 [miRTarBase; PMID 26585487]
- hsa-miR-495-3p targets the mRNA of FOXC1 [miRTarBase; PMID 26198045]
- Phosphorylation at Thr68 by CDK2 [PhosphoSite]
- Phosphorylation at Ser241 by MAPK14 [PhosphoSite, SIGNOR; PMID 31650548]
- Phosphorylation at Ser272 by MAPK14 [PhosphoSite, SIGNOR; PMID 31650548]

Intercellular roles and location: intracellular